Proposed mechanisms of K313-mediated cell death
Benzoxazole Derivative K313 Induces Cell Cycle Arrest, Apoptosis and Autophagy Blockage and Suppresses mTOR/p70S6K Pathway in Nalm-6 and Daudi Cells. Wenying Zhong, et al. Molecules. 2020 Feb;25(4):971. PMC7070478, S1

The proposed mechanisms of K313-mediated cell death. Exposure of cells to K313 affects many aspects, such as the reduced phosphorylation of p70S6K, the regulation of apoptosis-related proteins, and the inhibition of autophagy, marked by the accumulation of LC3-II and P62 proteins.

Text mining of the figure suggests these Homo sapiens genes: MAP1LC3A, RPS6KB1, RPS6KB2, BID, CASP1, CASP2, CASP8, CASP9, CASP14, CASP12, CASP3, CASP4, CASP5, CASP6, CASP7, CASP10, PARP1, PARP2, PARP3, TIPARP, PARP6, PARP8, PARP10, PARP15, PARP4, TNKS, PARP14, PARP16, PARP11, PARP12, TNKS2, PARP9
